MNXR161664: Phospholipid: diacylglycerol acyltransferase (14:0/20:5(5Z,8Z,11Z,14Z,17Z)/16:1(9Z))

Reaction: 1,2-Diacyl-sn-glycerol(14:0/20:5(5Z,8Z,11Z,14Z,17Z)) (MNXM1091508) + Phosphatidylcholine(18:1(9Z)/16:1(9Z)) (MNXM1093764) = 1-18:1(9Z)-2-lysophosphatidylcholine (MNXM1091652) + Triacylglycerol (14:0/20:5(5Z,8Z,11Z,14Z,17Z)/16:1(9Z)) (MNXM1094164)
Not balanced or not checked.
Compounds:
- 1,2-Diacyl-sn-glycerol(14:0/20:5(5Z,8Z,11Z,14Z,17Z)) (MNXM1091508; biggM:12dgr140205n3)
- Phosphatidylcholine(18:1(9Z)/16:1(9Z)) (MNXM1093764; biggM:pc1819Z1619Z)
- 1-18:1(9Z)-2-lysophosphatidylcholine (MNXM1091652; biggM:1agpc181)
- Triacylglycerol (14:0/20:5(5Z,8Z,11Z,14Z,17Z)/16:1(9Z)) (MNXM1094164; biggM:tag140205n31619Z)

The same reaction in each source database:
- BiGG PLDAGAT_MYRS_EPA_HDE_PC_5_c (Phospholipid: diacylglycerol acyltransferase (14:0/20:5(5Z,8Z,11Z,14Z,17Z)/16:1(9Z))): 1-18:1(9Z)-2-lysophosphatidylcholine + Triacylglycerol (14:0/20:5(5Z,8Z,11Z,14Z,17Z)/16:1(9Z)) = 1,2-Diacyl-sn-glycerol(14:0/20:5(5Z,8Z,11Z,14Z,17Z)) + Phosphatidylcholine(18:1(9Z)/16:1(9Z))
